F13B (coagulation factor XIII, B polypeptide)
Signalling relations curated in SPIKE. Organism: Homo sapiens.

- Member of: F13 (complex)